Signed pathway graph from BioCarta. Organism: Homo sapiens.

DDX20 promotes (+) RNA processing (process)
GTP activates or gives rise to (+) HRAS; GDP
HRAS activates or gives rise to (+) HRAS; GDP; Ets1/Ets2
Ets1/Ets2 promotes (+) cell differentiation (process)
AP-1/Ets1/Ets2 is a complex of AP-1, Ets1/Ets2
AP-1/Ets1/Ets2 promotes (+) cell differentiation (process)
M-CSF/CSF1R is a complex of CSF1R, CSF1
M-CSF/CSF1R activates or gives rise to (+) GDP
Ets1/Ets2/E2F-1 is a complex of E2F1, Ets1/Ets2
Ets1/Ets2/E2F-1 promotes (+) cell growth (process)
METS/DP103/Sin3/HDAC2/5/NCOR2/SMRT is a complex of NCOR2, HDAC2/5, Sin3, DDX20, ETV3
METS/DP103/Sin3/HDAC2/5/NCOR2/SMRT/E2F-4/p107/p130 is a complex of E2F-4/p107/p130, METS/DP103/Sin3/HDAC2/5/NCOR2/SMRT
METS/DP103/Sin3/HDAC2/5/NCOR2/SMRT/E2F-4/p107/p130 suppresses (-) cell growth (process)

Genes (8): CSF1, CSF1R, DDX20, E2F1, ETV3, HDAC2, HRAS, NCOR2

Pathway: mets affect on macrophage differentiation